L-histidine biosynthesis in Methanospirillum hungatei JF-1 (strain ATCC 27890 / DSM 864 / NBRC 100397 / JF-1)

Class: Amino-acid biosynthesis

Sub-pathway: L-histidine from 5-phospho-alpha-D-ribose 1-diphosphate
Step 3 of 9: Phosphoribosyl-AMP cyclohydrolase, gene hisI (Mhun_2051), UniProt Q2FPA4, EC 3.5.4.19
  1-(5-phospho-beta-D-ribosyl)-5'-AMP + H2O = 1-(5-phospho-beta-D-ribosyl)-5-[(5-phospho-beta-D-ribosylamino)methylideneamino]imidazole-4-carboxamide [RHEA:20049]
  Cofactors: Mg(2+), Zn(2+)
  Location: Cytoplasm
  Evidence for the pathway: by sequence model
Step 4 of 9: 1-(5-phosphoribosyl)-5-[(5-phosphoribosylamino)methylideneamino] imidazole-4-carboxamide isomerase, gene hisA (Mhun_0921), UniProt Q2FN18, EC 5.3.1.16
  1-(5-phospho-beta-D-ribosyl)-5-[(5-phospho-beta-D-ribosylamino)methylideneamino]imidazole-4-carboxamide = 5-[(5-phospho-1-deoxy-D-ribulos-1-ylimino)methylamino]-1-(5-phospho-beta-D-ribosyl)imidazole-4-carboxamide [RHEA:15469]
  Location: Cytoplasm
  Evidence for the pathway: by sequence model
Step 5 of 9: Imidazole glycerol phosphate synthase subunit HisF, gene hisF (Mhun_0957), UniProt Q2FPV1, EC 4.3.2.10
  5-[(5-phospho-1-deoxy-D-ribulos-1-ylimino)methylamino]-1-(5-phospho-beta-D-ribosyl)imidazole-4-carboxamide + L-glutamine = D-erythro-1-(imidazol-4-yl)glycerol 3-phosphate + 5-amino-1-(5-phospho-beta-D-ribosyl)imidazole-4-carboxamide + L-glutamate + H(+) [RHEA:24793]
  Location: Cytoplasm
  Evidence for the pathway: by sequence model
Step 6 of 9: Imidazoleglycerol-phosphate dehydratase, gene hisB (Mhun_0920), UniProt Q2FN13, EC 4.2.1.19
  D-erythro-1-(imidazol-4-yl)glycerol 3-phosphate = 3-(imidazol-4-yl)-2-oxopropyl phosphate + H2O [RHEA:11040]
  Location: Cytoplasm
  Evidence for the pathway: by sequence model
